Organism: Bartonella bacilliformis (strain ATCC 35685 / KC583 / Herrer 020/F12,63)

Sub-pathway: heme A from heme O
Step 1 of 1: Heme A synthase, gene ctaA (BARBAKC583_0627), UniProt A1USH8, EC 1.17.99.9
  Fe(II)-heme o + 2 A + H2O => Fe(II)-heme a + 2 AH2 [RHEA:63388]
  Cofactors: heme b
  Location: Cell membrane; Multi-pass membrane protein
  Evidence for the pathway: by sequence model

Pathway: heme A biosynthesis (porphyrin-containing compound metabolism) in Bartonella bacilliformis (strain ATCC 35685 / KC583 / Herrer 020/F12,63).
